# C1b-C1b:C3b+*-*+S1a:C1c-C1c
KEGG reaction class RC00793 (atom-type changes at the reaction centre, the different atoms and the matched atoms)

Substrate-product pairs:
L-Cysteine / 3-Cyano-L-alanine
Cysteine / 3-Cyano-L-alanine

Reactions:
Cysteine + Cyanide ion <=> Hydrogen sulfide + 3-Cyano-L-alanine (R02846)
L-Cysteine + Hydrogen cyanide <=> Hydrogen sulfide + 3-Cyano-L-alanine (R03524)

Pathways:
Cyanoamino acid metabolism (rn00460)
Metabolic pathways (rn01100)
Biosynthesis of secondary metabolites (rn01110)

Orthologs:
L-3-cyanoalanine synthase/ cysteine synthase [EC:2.5.1.47 4.4.1.9] (K13034)
